MNXR133326: reaction in the MetaNetX namespace

Reaction: (1-Chloroethenyl)oxirane + NADP(+) + H2O = H(+) + O2 + chloroprene + NADPH
Mass and charge balanced.
Compounds:
- (1-Chloroethenyl)oxirane (MNXM163933; sabiorkM:21342), C4H5ClO, charge 0, SMILES C=C(Cl)C1CO1
- NADP(+) (MNXM5; chebi:58349), C21H25N7O17P3, charge -3, SMILES NC(=O)C1=CC=C[N+]([C@@H]2O[C@H](COP(=O)([O-])OP(=O)([O-])OC[C@H]3O[C@@H](N4C=NC5=C4N=CN=C5N)[C@H](OP(=O)([O-])[O-])[C@@H]3O)[C@@H](O)[C@H]2O)=C1
- H2O (WATER; mnx:WATER), H2O, charge 0, SMILES [H]O[H]
- H(+) (MNXM1; mnx:PROTON), H, charge 1, SMILES [H+]
- O2 (MNXM735438; chebi:15379), O2, charge 0, SMILES O=O
- chloroprene (MNXM736595; chebi:39481), C4H5Cl, charge 0, SMILES C=CC(=C)Cl
- NADPH (MNXM738702; chebi:57783), C21H26N7O17P3, charge -4, SMILES NC(=O)C1=CN([C@@H]2O[C@H](COP(=O)([O-])OP(=O)([O-])OC[C@H]3O[C@@H](N4C=NC5=C4N=CN=C5N)[C@H](OP(=O)([O-])[O-])[C@@H]3O)[C@@H](O)[C@H]2O)C=CC1

The same reaction in each source database:
- SABIO-RK 7255: H+ + NADPH + O2 + 2-Chloro-1,3-butadiene = H2O + NADP+ + (1-Chloroethenyl)oxirane
